MYO15A (myosin XVA)
Signalling relations curated in SPIKE. Organism: Homo sapiens.

Member of: Myo (family)
Upstream: ESPN activates (+) MYO15A [Rzadzinska 2005, PMID 16206170]
Downstream: MYO15A activates (+) WHRN by physical interaction [Belyantseva 2005, PMID 15654330]
Interacts with: ESPN [PMID 16206170]; EPS8 (IP) [PMID 16169070]; FASLG [PMID 19807924]; WHRN [PMID 17619105]; USP13 (IP) [PMID 16169070]